SEED subsystem: Cyanate hydrolysis

A scenario is the conversion of a defined substrate into a defined product. Each reaction list is pooled over the scenarios named above it and their alternative paths, so a single conversion may use only some of its reactions.

Scenario: Cyanate to Ammonia
  H+ + H2CO3 <=> H2O + CO2 (EC 4.2.1.1)
  H2O + Cyanate => Carbamate (EC 4.2.1.104)
  2 H+ + Carbamate => CO2 + NH3 (EC 3.5.1.110, 4.2.1.104)